Organism: Halobacterium salinarum (strain ATCC 700922 / JCM 11081 / NRC-1) (Halobacterium halobium)

Member: GTP cyclohydrolase MptA, gene mptA (VNG_1901C), UniProt Q9HNX6, EC 3.5.4.39
  GTP + H2O = 7,8-dihydroneopterin 2',3'-cyclic phosphate + formate + diphosphate + H(+) [RHEA:25860]
  Cofactors: Fe(2+)
  Function: Converts GTP to 7,8-dihydro-D-neopterin 2',3'-cyclic phosphate, the first intermediate in the biosynthesis of coenzyme methanopterin.
  Evidence for the pathway: by sequence model

Pathway: 5,6,7,8-tetrahydromethanopterin biosynthesis (cofactor biosynthesis) in Halobacterium salinarum (strain ATCC 700922 / JCM 11081 / NRC-1) (Halobacterium halobium).
